Organism: Homo sapiens
Source: UniProt family, family

Members (4):
PHACTR1, PHACTR2, PHACTR3, PHACTR4

Category: Phosphatase and actin regulator